C-5 sterol desaturase (ERG3, UniProt P32353)

Organism: Saccharomyces cerevisiae S288C
EC: 1.14.19.20

Reactions catalysed
Episterol + Hydrogen Ion + Oxygen + ferrocytochrome c => 5,7,24(28)-Ergostatrienol + Water + ferricytochrome c
5a-cholesta-7,24-dien-3B-ol => 7-Dehydrodesmosterol

Function
Catalyzes the introduction of a C-5 double bond in the B ring of ergosterol. May contribute to the regulation of ergosterol biosynthesis.